Schematic diagram of the effects of fadraciclib at 4 h
Interrogation of novel CDK2/9 inhibitor fadraciclib (CYC065) as a potential therapeutic approach for AML. Wittawat Chantkran, et al. Cell Death Discov. 2021;7:137. PMC8192769, F5

A Fadraciclib downregulates E2F1, resulting in cell cycle arrest at G1 phase. Downregulation of RNAPII is the most plausible explanation for the global gene suppression observed. A rapid decrease in short half-life MCL-1 level perturbs a balance in the BCL-2 family. A decrease in the Erk1/2 activity observed in all cell lines tested potentially promotes a reduction in MCL-1 stability and half-life. p38 MAPK is markedly increased in MOLM-13 cell line only, implying that the stress response and apoptosis are highly induced. B Fadraciclib downregulates MCL-1, which activates the intrinsic apoptosis pathway, followed by cell death. Indeed, a rapid decrease in MCL-1 level perturbs a balance in the BCL-2 family, which leads directly to activator BH3-only proteins-binding BAK and BAX, resulting in their homo-oligomerisation and MOMP. Following this, pro-apoptotic proteins within the mitochondrial intermembrane space, for example, Cyt c, DIABLO and HTRA2 are released. Cyt c binds to APAF-1 to form the apoptosome. Once formed, the apoptosome can then recruit and activate the inactive pro-caspase-9. Following this, caspases-3, 6, and 7 are activated and multiple proteolytic events occur. FAD, Fadraciclib; Cip/Kip, cyclin-dependent kinase interacting protein/kinase inhibitory protein; INK4, inhibitors of cyclin-dependent kinase 4; G1, Gap 1 phase; S, Synthesis phase; G2, Gap 2 phase; M, Mitotic phase; BCL-2, B-cell lymphoma 2; BCL-xL, B-cell lymphoma-extra large; BCL-w, B-cell lymphoma 2-like protein 2; BAD, B-cell lymphoma 2-associated death promoter; NOXA, phorbol-12-myristate-13-acetate-induced protein 1; BIM, B-cell lymphoma 2-like protein 11; BID, BH3 interacting-domain death agonist; PUMA, p53 upregulated modulator of apoptosis; BAK, B-cell lymphoma 2 homologous antagonist/killer; BAX, B-cell lymphoma 2-associated X protein; MOMP, mitochondrial outer membrane permeabilisation; Cyt c, cytochrome c; DIABLO, direct inhibitor of apoptosis proteins-binding protein with low pI; HTRA2, high-temperature requirement A serine peptidase 2; APAF-1, apoptotic protease activating factor-1; BIRC5, baculoviral inhibitor of apoptosis repeat-containing 5; XIAP, X-linked inhibitor of apoptosis protein.

Automatic matches of the figure's words to Homo sapiens gene names (unchecked): CDK1, BID, BAX, XIAP, BAD, HTRA2, DIABLO
Automatic matches of the figure's words to Mus musculus gene names (unchecked): Cdk1, Bid, Cdk3, Bax, Cdk6, Xiap, Bad, Cdk2, Htra2, Diablo, E2f1
